Reaction: NAD+ + H2O + 4-Methoxy-1-naphthaldehyde <-> NADH + H+ + 4-Methoxy-1-naphtacetate (SABIO-RK)
MetaNetX Reaction: MNXR133036

Homo sapiens: aldehyde dehydrogenase (NAD+) (EC 1.2.1.3). Source: Kinetics and Specificity of Human Liver Aldehyde Dehydrogenases toward Aliphatic, Aromatic, and Fused Polycyclic Aldehydes (PMID 8605195).
  4-Methoxy-1-naphthaldehyde + H2O + NAD+ => NADH + 4-Methoxy-1-naphtacetate + H+; tissue liver; pH 9.5, 25 °C; Km(4-Methoxy-1-naphthaldehyde) 2e-07 ± 2e-08 M, kcat 4.417 ± 0.75 s^-1
Homo sapiens: aldehyde dehydrogenase (NAD+) (EC 1.2.1.3), ALDH2 (P05091). Source: Kinetics and Specificity of Human Liver Aldehyde Dehydrogenases toward Aliphatic, Aromatic, and Fused Polycyclic Aldehydes (PMID 8605195).
  NAD+ + 4-Methoxy-1-naphthaldehyde + H2O => 4-Methoxy-1-naphtacetate + NADH + H+; tissue liver; pH 9.5, 25 °C; Km(4-Methoxy-1-naphthaldehyde) 6.5e-08 M, kcat 0 to 0.01167 s^-1